Pathway figure: Use of new approach methodologies (high-throughput transcriptomics) to study nanoagrochemicals: mechanisms of toxicity of a commercial copper oxychloride to soil model invertebrates (Enchytraeus crypticus)
Paper: The use of new approach methodologies (high-throughput transcriptomics) to study nanoagrochemicals: mechanisms of toxicity of a commercial copper oxychloride to soil model invertebrates (Enchytraeus crypticus). Susana I. L. Gomes, et al. Arch Toxicol. 2026 Feb 7;100(5). PMC13086727, F3
Candidate Homo sapiens genes, from OCR of the figure and alias matching: AIP, BED, CIDEA, CFTR, FAS, CD36, INS

Caption: Fold-change (treatments versus control) of genes representing components of the “AMPK signalling pathway” KEGG pathway ko04152 as an example of pathways that are affected by exposure to NUCOP–M® at 100 and 500 mg Cu/kg, for 21 days in Enchytraeus crypticus. Green and red indicate down- and up-regulation, respectively. Details in this pathway can be retrieved from the following website: https://www.genome.jp/kegg-bin/show_pathway?ko04152 (for interpretation of the references to colour in this figure legend, the reader is referred to the web version of this article)
